Relations of Homo sapiens ZNRF2P2 in Comparative Toxicogenomics Database, through Pathway Commons

ZNRF2P2 is affected by paracetamol [PMID 29067470].